ganglioside GD1a (cpd41116) in ModelSEED biochemistry

formula C52H82N4O39R2, charge -2; SMILES *C(=O)N[C@@H](CO[C@@H]1O[C@H](CO)[C@@H](O[C@@H]2O[C@H](CO)[C@H](O[C@@H]3O[C@H](CO)[C@H](O)[C@H](O[C@@H]4O[C@H](CO)[C@H](O)[C@H](O[C@]5(C(=O)[O-])C[C@H](O)[C@@H](NC(C)=O)[C@H]([C@H](O)[C@H](O)CO)O5)[C@H]4O)[C@H]3NC(C)=O)[C@H](O[C@]3(C(=O)[O-])C[C@H](O)[C@@H](NC(C)=O)[C@H]([C@H](O)[C@H](O)CO)O3)[C@H]2O)[C@H](O)[C@H]1O)[C@@H](*)O

ChEBI 82637

Formed in:
- CMP-N-acetylneuraminate + ganglioside GM1 <=> CMP + H+ + ganglioside GD1a (rxn52585)
- H2O + ganglioside GT1a <=> Neu5Ac + ganglioside GD1a (rxn52630)
Consumed in:
- UDP-GalNAc + ganglioside GD1a <=> UDP + H+ + ganglioside GalNAc-GD1a (rxn51694)
- H2O + ganglioside GD1a <=> Neu5Ac + ganglioside GM1 (rxn52519)
- CMP-N-acetylneuraminate + ganglioside GD1a <=> CMP + H+ + ganglioside GT1a (rxn52715)